MIBiG BGC0002541: notonesomycin A

Organism: Streptomyces sp. (NCBI taxon 1931)
Biosynthetic class: other
Locus: MN586816.1, positions 1-153208. Evidence linking the locus to the compound: Heterologous expression
Annotation: completeness unknown, quality questionable.

Compounds
- notonesomycin A: SMILES CC[C@H]([C@@H](C)[C@@H]([C@@H](C)[C@@H]([C@@H](C)[C@@H]1[C@H]([C@@H]2[C@H](O2)[C@@H](CCC[C@@H](C[C@H](C[C@@H]3C[C@@H]([C@H]([C@](O3)([C@H]([C@H]([C@@H](CCCC[C@H](C[C@H](C/C=C/C(=O)O1)O)O)C)O)O)O)O)OS(=O)(=O)O)OC(=O)CC(=O)O)O)O)C)O)O)O[C@@H]4C[C@H]([C@H]([C@@H](O4)C)OC)OC(=O)C5=CC(=C(C=C5)NC)O[C@@H]6CC[C@@H]([C@H](O6)C)O; bioactivity: antibacterial at 19.3 micromolar, antifungal at 6.2 micromolar, cytotoxic at 0.24 micromolar; database ids npatlas:NPA020856

Genes, in cluster order
- QIQ28597.1: Nbc1
- QIQ28598.1: Nbc2. predicted role: biosynthetic, additional
- QIQ28599.1: Nbc3. predicted role: biosynthetic, additional; domain order Aminotran_1_2
- QIQ28600.1: Nbc4
- QIQ28602.1: Nbc6
- QIQ28601.1: Nbc5
- QIQ28603.1: Nbc7
- QIQ28604.1: Nbc8
- QIQ28605.1: Nbc9
- QIQ28606.1: Nbc10
- QIQ28607.1: Nbc11. predicted role: biosynthetic, additional
- QIQ28608.1: Nbc12
- QIQ28609.1: Nbc13. predicted role: biosynthetic, additional; domains PF00561, Abhydrolase_6
- QIQ28610.1: Nbc14. predicted role: regulatory
- QIQ28611.1: Nbc15. predicted role: biosynthetic, additional; domains RmlD_sub_bind
- QIQ28612.1: Nbc16. predicted role: biosynthetic, additional
- QIQ28613.1: Nbc17
- QIQ28614.1: Nbc18. predicted role: biosynthetic, additional; domains MGT
- QIQ28615.1: Nbc19. predicted role: biosynthetic, additional
- QIQ28616.1: Nbc20. predicted role: biosynthetic; domain order PKS_KS(Hybrid-KS) - PKS_AT - ACP - PKS_KS(Modular-KS) - PKS_AT - PKS_KR - ACP - PKS_KS(Modular-KS) - PKS_AT - PKS_DHt - PKS_KR - ACP - PKS_Docking_Cterm
- QIQ28617.1: Nbc21. predicted role: biosynthetic; domain order PKS_Docking_Nterm - PKS_KS(Modular-KS) - PKS_AT - PKS_DHt - PKS_KR - PKS_PP - PKS_KS(Modular-KS) - PKS_AT - PKS_KR - PKS_PP - PKS_KS(Modular-KS) - PKS_AT - PKS_DH - PKS_KR - PKS_PP - PKS_Docking_Cterm
- QIQ28618.1: Nbc22. predicted role: biosynthetic, additional; domains MGT
- QIQ28619.1: Nbc23. predicted role: other
- QIQ28620.1: Nbc24. predicted role: biosynthetic, additional; domains NTP_transf_3
- QIQ28621.1: Nbc25. predicted role: biosynthetic, additional; domain order NAD_binding_4
- QIQ28622.1: Nbc26
- QIQ28623.1: Nbc27
- QIQ28624.1: Nbc28
- QIQ28625.1: Nbc29
- QIQ28626.1: Nbc30
- QIQ28627.1: Nbc31. predicted role: biosynthetic, additional
- QIQ28628.1: Nbc32. predicted role: regulatory
- QIQ28629.1: Nbc33. predicted role: biosynthetic, additional; domains p450
- QIQ28630.1: Nbc34
- QIQ28631.1: Nbc35
- QIQ28632.1: Nbc36. predicted role: biosynthetic, additional; domains p450
- QIQ28633.1: Nbc37. predicted role: biosynthetic, additional; domains p450
- QIQ28634.1: Nbc38. predicted role: biosynthetic; domain order PKS_Docking_Nterm - PKS_KS(Modular-KS) - PKS_AT - PKS_KR - ACP - PKS_KS(Modular-KS) - PKS_AT - PKS_DH - PKS_ER - PKS_KR - PKS_PP - PKS_Docking_Cterm
- QIQ28635.1: Nbc39. predicted role: biosynthetic; domain order PKS_KS(Modular-KS) - PKS_AT - PKS_KR - PKS_PP - PKS_KS(Modular-KS) - PKS_AT - PKS_KR - ACP - PKS_Docking_Cterm
- QIQ28636.1: Nbc40. predicted role: biosynthetic; domain order PKS_Docking_Nterm - PKS_KS(Modular-KS) - PKS_AT - PKS_KR - PKS_PP - PKS_KS(Modular-KS) - PKS_AT - PKS_KR - PKS_PP - PKS_KS(Modular-KS) - PKS_AT - PKS_DH - PKS_PP - PKS_KS(Modular-KS) - PKS_AT - PKS_KR - PKS_PP - PKS_KS(Modular-KS) - PKS_AT - PKS_DH - PKS_ER - PKS_KR - ACP - PKS_Docking_Cterm
- QIQ28637.1: Nbc41. predicted role: biosynthetic; domain order PKS_Docking_Nterm - PKS_KS(Modular-KS) - PKS_AT - PKS_DH
- QIQ28638.1: Nbc42. predicted role: biosynthetic; domain order PKS_ER - PKS_KR - PKS_PP - PKS_KS(Modular-KS) - PKS_AT - PKS_KR - PKS_PP - PKS_Docking_Cterm
- QIQ28639.1: Nbc43. predicted role: biosynthetic; domain order PKS_Docking_Nterm - PKS_KS(Modular-KS) - PKS_AT - PKS_KR - ACP - PKS_KS(Modular-KS) - PKS_AT - PKS_DH - PKS_KR - ACP - Thioesterase
- QIQ28640.1: Nbc44
- QIQ28641.1: Nbc45. predicted role: biosynthetic, additional; domain order PKS_AT
- QIQ28642.1: Nbc46. predicted role: transport
- QIQ28643.1: Nbc47. predicted role: transport
- QIQ28644.1: Nbc48
- QIQ28645.1: Nbc49
- QIQ28646.1: Nbc50. predicted role: biosynthetic, additional; domains Transferase
- QIQ28647.1: Nbc51. predicted role: biosynthetic, additional; domain order Thioesterase
- QIQ28648.1: Nbc52
- QIQ28649.1: Nbc53. predicted role: biosynthetic, additional; domains AMP-binding
- QIQ28650.1: Nbc54
- QIQ28651.1: Nbc55. predicted role: other
- QIQ28652.1: Nbc56
- QIQ28653.1: Nbc57. predicted role: biosynthetic, additional
- QIQ28654.1: Nbc58. predicted role: biosynthetic, additional
- QIQ28655.1: Nbc59. domain order Aminotran_4

References: PMID 32192516, doi:10.1186/s12934-020-01328-x